SOX10 (Homo sapiens): relations recorded in PhosphoSitePlus

SOX10 has its phosphorylation controlled by MAPK1 [PMID 27251275, 29295999, 29315345].